Candidate Homo sapiens genes, from OCR of the figure and alias matching: IL10RB, IFNAR1, IFNAR2, JAK1, TYK2, STAT2, STAT1, IRF9

Caption: Canonical type I and III IFN signaling. Upon interaction of type I and type III IFNs with their receptors, TYK2 and JAK1 phosphorylation occurs, recruiting STAT1 and STAT2 for phosphorylation. STAT1 and STAT2 dimerize and associate with IRF9 to form the ISG factor 3 (ISGF3) complex, which traffics to the nucleus (dashed arrow) and binds IFN-stimulated response elements (ISRE) to drive transcription of ISGs (bold arrow). Both IFNs also activate the MAPK pathway (not shown). While shown in equivalent quantities here for simplicity, differential type I and type III IFN receptor densities, based on cell type, may influence subsequent host responses.
Paper: Distinct Effects of Type I and III Interferons on Enteric Viruses. Harshad Ingle, et al. Viruses. 2018 Jan;10(1):46. PMC5795459, Figure 1
Pathway figure: Canonical type I and III IFN signaling
